MNXR186443: dihydroceramide fatty acyl 2-hydroxylase

Reaction: CPD3DJ-82 + 2 FERROCYTOCHROME-B5 + O2 = 2 FERRICYTOCHROME-B5 + a (2'R)-2'-hydroxydihydroceramide + H2O
Not balanced or not checked.
Compounds:
- CPD3DJ-82 (MNXM507086; seedM:cpd26597), C19H38NO3*, charge 0, SMILES [*]C(=O)N[C@@H](CO)[C@H](O)CCCCCCCCCCCCCCC
- FERROCYTOCHROME-B5 (MNXM726613; seedM:cpd27031), C34H30FeN4O4*, charge -2, SMILES [*][Fe-2]123N4C5=CC6=C(C=C)C(C)=C(C=C7C(C)=C(CCC(=O)[O-])C(=[N+]71)[CH+]C1=C(CCC(=O)[O-])C(C)=C(C=C4C(C=C)=C5C)N12)N63
- O2 (MNXM735438; chebi:15379), O2, charge 0, SMILES O=O
- FERRICYTOCHROME-B5 (MNXM726595; seedM:cpd27029), C34H30FeN4O4*, charge -1, SMILES [*][Fe-]123N4C5=CC6=C(C=C)C(C)=C(C=C7C(C)=C(CCC(=O)[O-])C(=[N+]71)[CH+]C1=C(CCC(=O)[O-])C(C)=C(C=C4C(C=C)=C5C)N12)N63
- a (2'R)-2'-hydroxydihydroceramide (MNXM728968; metacycM:Alpha-hydroxydihydroceramides), C20H40NO4*, charge 0, SMILES [*][C@H](O)C(=O)N[C@@H](CO)[C@H](O)CCCCCCCCCCCCCCC
- H2O (WATER; mnx:WATER), H2O, charge 0, SMILES [H]O[H]
EC numbers: 1.14.18.7 (dihydroceramide fatty acyl 2-hydroxylase)

The same reaction in each source database:
- ModelSEED rxn45694: O2 + 2 H+ + CPD3DJ-82 + 2 FERROCYTOCHROME-B5 = H2O + 2 FERRICYTOCHROME-B5 + Alpha-hydroxydihydroceramides
